BioQ regulon
Mycobacterium smegmatis str. MC2 155, RegPrecise 3

Biological process: Biotin biosynthesis
Effector: Biotin
Regulator family: TetR
Regulator locus tag: MSMEG_3193
Regulog: BioQ - Mycobacteriaceae
Regulator type: Transcription factor
Regulation mode: repressor
Size: 6 genes in 3 operons
Method: comparative genomics reconstruction; positions are relative to the first gene's start codon

Regulated operons:
Operon bioF-bioD
  Site: CCTGAACGGTGTTCAAT at -133 (score 5.9)
  bioF (MSMEG_3189): 8-amino-7-oxononanoate synthase (EC 2.3.1.47)
  bioD (MSMEG_3190): Dethiobiotin synthetase (EC 6.3.3.3)
Operon bioB-MAB_2683c-MAB_2682c
  Sites: CCTGAACACCGTTCAAG at -52 (score 5.9); CCTGAACACCGTTCAGC at -32 (score 5.4)
  bioB (MSMEG_3194): Biotin synthase (EC 2.8.1.6)
  MAB_2683c (MSMEG_3195): hypothetical protein
  MAB_2682c (MSMEG_3196): hypothetical protein Rv1591
Operon bioQ
  Site: CTTGAACGGTGTTCAGG at -30 (score 6.1)
  bioQ (MSMEG_3193): Biotin repressor, TetR family
